Ligand: NPPA
Organism: Homo sapiens
Protein name: Natriuretic peptides A

Receptors in cell-cell communication lists:
1. NPR1 (Atrial natriuretic peptide receptor 1): listed by Baccin 2019 (via LIANA), CellCall (via LIANA), CellChatDB (via LIANA), CellChatDB v2, CellPhoneDB (via LIANA), CellPhoneDB v5, CellTalkDB, Cellinker (via LIANA), ConnectomeDB2025, EMBRACE (via LIANA), Guide to Pharmacology (via LIANA), HPMR (via LIANA), LIANA consensus, LRdb, NicheNet v1, NicheNet v2, OmniPath ligrecextra, Qiao 2014, Ramilowski 2015, connectomeDB2020, iTALK; NPR1 signalling; secreted signaling; KEGG: hsa04080; Signaling by Neuropeptide precursor; ligand-receptor; secreted ligand; literature supported; stimulation; PMID 29934640, 12547834, 29859763, 15911069, 8700153, 12488235, 1660465, 16713569
2. NPR3 (Atrial natriuretic peptide receptor 3): listed by Baccin 2019 (via LIANA), CellPhoneDB (via LIANA), CellTalkDB, Cellinker (via LIANA), ConnectomeDB2025, EMBRACE (via LIANA), HPMR (via LIANA), LIANA consensus, LRdb, NicheNet v1, NicheNet v2, OmniPath ligrecextra, Qiao 2014, Ramilowski 2015, connectomeDB2020, iTALK; secreted ligand; literature supported; stimulation; PMID 2169733, 11533490, 1309330, 1672777, 1660465, 16870210, 12488235, 16713569
3. NPR2 (Atrial natriuretic peptide receptor 2): listed by CellPhoneDB (via LIANA), CellTalkDB, ConnectomeDB2025, LIANA consensus, NicheNet v1, NicheNet v2, Qiao 2014, connectomeDB2020; secreted ligand; predicted; PMID 32103204, 1672777, 1660465, 1309330
4. CORIN (Atrial natriuretic peptide-converting enzyme): listed by NicheNet v1; predicted
5. ESR1 (Estrogen receptor): listed by NicheNet v1; predicted
6. HNF4A (Hepatocyte nuclear factor 4-alpha): listed by Qiao 2014
7. RORB (Nuclear receptor ROR-beta): listed by Qiao 2014